NFASC (neurofascin)
Signalling relations curated in SPIKE. Organism: Homo sapiens.

Upstream: ATM regulates (effect not stated) NFASC by phosphorylation. Shelly
Interacts with: FYN [PMID 17474147]; CRK [PMID 17474147]; AHSA1 [PMID 17474147]; ABL1 [PMID 17474147]; GRB2 [PMID 17474147]; SLK [PMID 17474147]; MTTP [PMID 17474147]; NCK1 [PMID 17474147]